Mesodermal commitment pathway
Bos taurus pathway, WikiPathways WP3183
This pathway was inferred from Homo sapiens pathway WP2857 with a 19.0% conversion rate.
Classified as: regulatory pathway

Model depicting mesodermal specification based on the literature and highly enriched gene expression profiles via comparison across dozens of independent induced and embryonic pluripotent stem cell lines, following differentiation to multiple lineages (ectoderm, mesoderm, endoderm, embryoid body). The underlying genomic data can be obtained from: 
https://www.synapse.org/#!Synapse:syn1773109

Developed using Gene Ontology mesoderm process associated genes and interactions from the software NetPerspective (AltAnalyze). A preliminary layout was obtained using the exported SIF file in Cytoscape's Cerebral plugin.

Steps of the pathway (the order is not curated; it follows the arrows of the diagram):
1. INHBA is linked to WNT3A
2. INHBA -> BMP4
3. INHBA -| NODAL
4. INHBA -> ACVR2A
5. INHBA -> ACVR2B
6. INHBA -> ACVR1
7. WNT3A -> DKK1
8. DKK1 -> WNT3
9. WNT3 -> DKK1
10. WNT3 -> (FZD4, FZD5, FZD8)
11. (FZD4, FZD5, FZD8) -> T (dashed line; PMID 10617567)
12. T stimulates WNT3
13. T stimulates (ZIC2, TRIM28, MEIS1, ADAM19, FOXA2, MSGN1, FGF8, AXIN2) (PMID 10617567)
14. (ZIC2, TRIM28, MEIS1, ADAM19, FOXA2, MSGN1, FGF8, AXIN2) -> Mesoderm Specification
15. BMP4 -> BMPR1A
16. BMP4 -> BMPR2
17. BMP4 is linked to SMAD1
18. BMPR1A -> BMPR2
19. BMPR1A -> ACVR1
20. BMPR1A -> SMAD1
21. BMPR2 -> BMP4
22. BMPR2 -> BMPR1A
23. BMPR2 is linked to ACVR1
24. BMPR2 -> SMAD1
25. ACVR1 is linked to ACVR2A
26. ACVR1 -> BMPR1A
27. ACVR1 is linked to BMPR2
28. ACVR1 is linked to SMAD3
29. ACVR1 -> SMAD1
30. ACVR1 -> SMAD2
31. ACVR2A is linked to ACVR1
32. SMAD3 -> BMP7
33. SMAD3 is linked to EPB41L5
34. SMAD3 is linked to YAP1
35. SMAD3 -> SMAD1
36. SMAD3 -> AXIN1
37. SMAD3 -> SMAD2
38. SMAD3 is linked to SMAD4
39. SMAD3 -> SNAI1
40. BMP7 -> ACVR2A
41. BMP7 -> BMPR1A
42. BMP7 -> BMPR2
43. BMP7 is linked to ACVR2B
44. BMP7 -> ACVR1
45. BMP7 is linked to SMAD1
46. ACVR2B is linked to SMAD2
47. SMAD2 drives transcription or translation of NODAL
48. SMAD2 is linked to PRKAR1A
49. SMAD2 is linked to SMAD3
50. SMAD2 is linked to EPB41L5
51. SMAD2 is linked to YAP1
52. SMAD2 is linked to SMAD1
53. SMAD2 -> FOXH1
54. SMAD2 -> LEF1
55. SMAD2 -> NANOG
56. NODAL -> ACVR2A
57. NODAL -> ACVR2B
58. NODAL is linked to SMAD2
59. PRKAR1A -> PRKACA
60. PRKACA -> RPL38
61. PRKACA -> PRKAR1A
62. PRKACA -> HAND1
63. YAP1 is linked to TEAD1
64. YAP1 is linked to SMAD2
65. TEAD1 is linked to YAP1
66. TEAD1 is linked to SRF
67. SRF -> HMGA2
68. HMGA2 is linked to SMAD1
69. SMAD1 -> SMAD3
70. SMAD1 is linked to YAP1
71. SMAD1 is linked to SMAD2
72. SMAD1 is linked to SMAD4
73. SMAD4 is linked to SMAD3
74. SMAD4 is linked to SMAD1
75. SMAD4 is linked to SMAD2
76. SMAD4 is linked to SNAI1
77. SMAD4 -> LEF1
78. SMAD4 -> TCF7L1
79. LEF1 is linked to SMAD3
80. LEF1 -> NANOG
81. NANOG drives transcription or translation of NODAL
82. NANOG drives transcription or translation of EOMES
83. NANOG -> GDF3
84. NANOG -> TBX3
85. TBX3 drives transcription or translation of KLF4
86. KLF4 is linked to SMAD3
87. KLF4 is linked to SMAD2
88. KLF4 -> SRF
89. TCF7L1 drives transcription or translation of SNAI1
90. TCF7L1 drives transcription or translation of NANOG
91. FOXH1 drives transcription or translation of NODAL
92. FOXH1 is linked to SMAD3
93. FOXH1 -> SMAD2
94. FOXH1 is linked to SMAD4
95. AXIN1 is linked to SMAD3
96. AXIN1 is linked to HTT
97. HTT -> SETD2
98. SETD2 is linked to SMAD3
99. SETD2 -> HTT
100. NOG -| AMH
101. NOG -> BMP4
102. NOG -| BMP7
103. AMH -> BMPR2
104. TWSG1 -> CHRD
105. TWSG1 -> BMP4
106. TWSG1 -> BMP7
107. CHRD -| AMH
108. CHRD -> BMP4
109. CHRD -| BMP7
110. FGFR1 is linked to JAK2
111. FGFR1 -> SNAI1
112. bta-mir-125b-1 -| (POU5F1, NANOG) (dashed line; PMID 22545159)
113. (bta-mir-200a, bta-mir-141 (MIR141)) -| MIR200A and MIR141 Targets (Induced in Endoderm) (KLF5, PAX6, ARID5B, HNF4A, GATA6, FOXC1, FOXA1, PITX2, FOXA2, RARB, BHLHE40, GATA3, SOX17)
114. MIR653 -| MIR653 Targets (Induced in Stem Cells) (PLCH1, WDFY2, SESN1, DDAH1, PBX1, PARP8, HPRT1, TCF4, ACACA, TRERF1)
115. MIR653 -| MIR653 Targets (Induced in Ectoderm) (WDFY2, PARP8, RGS10, CUL4B, SESN1, SCHIP1, PLCH1, TRIM5, CEP250, PBX1, SLC2A12, C11orf30, ATP8B2, HPRT1, VAV3, TCF4)
116. MIR372 -| MIR372 Targets (Induced in Stem Cells) (C2orf44, CSRP2, CCND1, CCDC6, ASCC3, CCDC88A, ARL4A, C6orf201)
117. MIR372 -| MIR372 Targets (Induced in Ectoderm) (ATP8B2, CEP250, C11orf30, C9orf72, CSRP2, ARL4A, CCND1)
118. MIR373 -| MIR373 Targets (Induced in Ectoderm) (ZNF462, ELP4, PHF6, TOX3, C11orf30)
119. MIR373 -| MIR373 Targets (Induced in Stem Cells)
120. TEAD2 is linked to YAP1
121. LATS1 -> YAP1
122. MACF1 is linked to AXIN1
123. PPP2CA is linked to AXIN1
124. bta-mir-375 (MIR375) -| MIR375 Targets (Induced in Ectoderm) (AHDC1, BCORL1, CRTC1, DIP2A, ELK4, NLK, PBX3, PIAS1, ZFHX4)
125. bta-mir-375 (MIR375) -| MIR375 Targets (Induced in Stem Cells) (UBR5, SOX21, C1QBP, ZIC3, TRIM71, DNMT3B, WDHD1, JARID2, CTBP2, MTF2, ZIC5, AEBP2, NCAPG2, ZNF281, GRHL2, TET1)
126. bta-mir-302c (MIR302C) -| (LEFTY1, LEFTY2) (PMID 21266536)
127. (LEFTY1, LEFTY2) -| NODAL
128. EXT1 is linked to EXT2
129. (EXT1, EXT2) -> Mesoderm Specification
130. SMAD6 -| TBX6
131. TBX6 -> DLL1
132. TBX6 -> HES7 (PMID 11260262)
133. TBX6 -| SOX2 (PMID 21331042)
134. DLL1 -> Mesoderm Specification (PMID 15986483)
135. HES7 -| Ectoderm Specification
136. SOX2 -> Ectoderm Specification
137. FOXC1 -> TBX1
138. TBX1 -| SMAD1
139. SOX2 stimulates (LEFTY1, LEFTY2)
140. NFE2L2 stimulates (LEFTY1, LEFTY2)
141. FOXC2 -> TBX1
142. KDM6A is linked to SRF
143. MIXL1 -> Mesoderm Specification

Gene products (149): AHDC1, BCORL1, CRTC1, DIP2A, ELK4, NLK, PBX3, PIAS1, ZFHX4, PLCH1, WDFY2, PRKACA, EOMES, NOG, GDF3, RARG, PARP8, TEAD2, NODAL, GRHL2, HES7, SMAD1, SESN1, RGS10, SMAD3, FOXC1, KLF5, JAK2, ZIC2, CSRP2, CUL4B, SMAD4, DLL1, YAP1, EXT1, DDAH1, TRIM28, ATP8B2, CCND1, PAX6, ASCC3, ZNF462, NABP2, MEIS1, BMP4, MIR302C, HTT, TEAD1, BMPR2, CEP250, MACF1, PBX1, bta-mir-125b-1, ARID5B, TBX6, CCDC6, ELP4, ACVR2A, SCHIP1, HNF4A, ADAM19, C9orf72, TBX3, GATA6, TRIM5, SMAD6, WNT3A, TCF7L1, PHF6, FGFR1, LATS1, TBX1, CCDC88A, KDM6A, AXIN1, HPRT1, ARL4A, EPB41L5, MBTD1, BMP7, ACVR2B, NANOG, FOXA1, TCF4, SNAI1, FOXA2, TOX3, POU5F1, MIXL1, RPL38, SLC2A12, FOXH1, PITX2, CHRD, FOXC2, WNT3, ACACA, KLF4, SETD2, BMPR1A, TOX, INHBA, TRERF1, SOX2, MSGN1, LEF1, PRKAR1A, bta-mir-200a, HMGA2, SRF, TWSG1, HAND1, PPP2CA, ACVR1, SMAD2, DKK1, EXT2, RARB, LEFTY1, BHLHE40, VAV3, AMH, GATA3, MIR653, MIR141, SOX17, LEFTY2, FZD4, FZD5, FZD8, FGF8, AXIN2, NFE2L2, MIR375, UBR5, SOX21, C1QBP, ZIC3, TRIM71, DNMT3B, WDHD1, JARID2, CTBP2, MTF2, ZIC5, AEBP2, NCAPG2, ZNF281, TET1

Diagram labels: Nucleus
References:
- White PH et al. (2005) Dll1 is a downstream target of Tbx6 in the paraxial mesoderm. Genesis. PMID 15986483
- Yamaguchi TP et al. (1999) T (Brachyury) is a direct target of Wnt3a during paraxial mesoderm specification. Genes Dev. PMID 10617567
- Takemoto T et al. (2011) Tbx6-dependent Sox2 regulation determines neural or mesodermal fate in axial stem cells. Nature. PMID 21331042
- Bessho Y et al. (2001) Hes7: a bHLH-type repressor gene regulated by Notch and expressed in the presomitic mesoderm. Genes Cells. PMID 11260262
- Wong SS et al. (2012) miR-125b promotes early germ layer specification through Lin28/let-7d and preferential differentiation of mesoderm in embryonic stem cells. PLoS One. PMID 22545159
- Barroso-delJesus A et al. (2011) The Nodal inhibitor Lefty is negatively modulated by the microRNA miR-302 in embryonic stem cells. FASEB J. PMID 21266536